Organism: Saccharolobus islandicus (strain M.16.4 / Kamchatka #3) (Sulfolobus islandicus)

Member: Pyridoxal 5'-phosphate synthase subunit PdxS, gene pdxS (M164_1556), UniProt C4KHU3, EC 4.3.3.6
  aldehydo-D-ribose 5-phosphate + D-glyceraldehyde 3-phosphate + L-glutamine = pyridoxal 5'-phosphate + L-glutamate + phosphate + 3 H2O + H(+) [RHEA:31507]
  Evidence for the pathway: by sequence model
Member: Pyridoxal 5'-phosphate synthase subunit PdxT, gene pdxT (M164_1555), UniProt C4KHU2, EC 4.3.3.6, 3.5.1.2
  aldehydo-D-ribose 5-phosphate + D-glyceraldehyde 3-phosphate + L-glutamine = pyridoxal 5'-phosphate + L-glutamate + phosphate + 3 H2O + H(+) [RHEA:31507]
  L-glutamine + H2O = L-glutamate + NH4(+) [RHEA:15889]
  Evidence for the pathway: by sequence model

Pathway: pyridoxal 5'-phosphate biosynthesis (cofactor biosynthesis) in Saccharolobus islandicus (strain M.16.4 / Kamchatka #3) (Sulfolobus islandicus).
